gamma-Linolenic Acid
Oryctolagus cuniculus, Comparative Toxicogenomics Database, MeSH D017965

Gamma-Linolenic Acid results in increased expression of mRNA:
- PPARG (PMID 25560393)

Effects on cell and tissue processes:
- gamma-Linolenic Acid results in increased fat cell differentiation, in Muscle, Skeletal, Adult Stem Cells, Cells, Cultured (PMID 25560393)
